MNXR155178: Transport of 15-Deoxy-Pgd2, Antiport with Lactate

Reaction: (S)-lactate (MNXM1371363) [side 1] + 15-deoxy-PGD2 (MNXM734305) [side 2] = (S)-lactate (MNXM1371363) [side 2] + 15-deoxy-PGD2 (MNXM734305) [side 1]
Mass and charge balanced. Transport between compartments.
Compounds:
- (S)-lactate (MNXM1371363; chebi:16651), C3H5O3, charge -1, SMILES C[C@H](O)C(=O)[O-]
- 15-deoxy-PGD2 (MNXM734305; biggM:CE5304), C20H30O4, charge 0, SMILES CCCCC/C=C/C=C1/C(=O)C[C@H](O)[C@@H]1C/C=C\CCCC(=O)O

The same reaction in each source database:
- BiGG CE5304t (Transport of 15-Deoxy-Pgd2, Antiport with Lactate): L-Lactate [cytosol] + 15-deoxy-PGD2 [extracellular] = L-Lactate [extracellular] + 15-deoxy-PGD2 [cytosol]
